Possible Homo sapiens genes, matched automatically to the figure's text: IFNG, LIF, OSM, PRL
Possible Mus musculus genes, matched automatically to the figure's text: Ifng, Lif, Osm, gp, Prl, Gh

Caption: Adipose tissue is largely comprised of adipocytes but also contains preadipocytes, endothelial cells, and infiltrating immune cells, including NK cells, T cells, and macrophages. Adipocytes are highly responsive to many hormones and growth factors that utilize the JAK/STAT pathway. The receptors for these ligands are indicated in the diagram. Infiltrating immune cells also produce cytokines which likely act in a paracrine fashion to induce JAK/STAT signaling in adipocytes. Adipocytes also have important endocrine properties and four JAK/STAT activating hormones have been shown to be produced from adipocytes.
Paper: Emerging roles of JAK–STAT signaling pathways in adipocytes. Allison J. Richard, et al. Trends Endocrinol Metab. ;22(8):325-332. PMC3149764, F3
Pathway figure: Emerging roles of JAK–STAT signaling pathways in adipocytes
